Type: peptide

Targets:
Kv1.1 [Kcna1] (channel blocker; pIC50 7.7; mouse; PMID 7517498, 8612784)
Kv1.2 [Kcna2] (channel blocker; pKd 7.8; rat; PMID 7517498)

Ligand: dendrotoxin-I